# lemur tyrosine kinase 2
KEGG ortholog K08898
Symbol: LMTK2
EC: 2.7.10.1

## Functional classification
  KEGG Orthology (KO) > Brite Hierarchies > Protein families: metabolism > Protein kinases
  KEGG Orthology (KO) > Brite Hierarchies > Protein families: metabolism > Protein phosphatases and associated proteins
  Enzymes > 2. Transferases > 2.7  Transferring phosphorus-containing groups > 2.7.10  Protein-tyrosine kinases > 2.7.10.1  receptor protein-tyrosine kinase
  Protein kinases > Receptor tyrosine kinases (RTK) > LMR family [OT]
  Protein phosphatases and associated proteins > Protein serine/threonine phosphatases > Phosphoprotein phosphatases (PPPs) > Protein phosphatase-1 > PP1-interacting proteins (PIPs)

## Genes in model organisms
  Homo sapiens (human): LMTK2
  Mus musculus (house mouse): Lmtk2
  Rattus norvegicus (rat): Lmtk2
  Danio rerio (zebrafish): lmtk2

## References
  Wang H and Brautigan DL. A novel transmembrane Ser/Thr kinase complexes with protein phosphatase-1 and inhibitor-2. J Biol Chem 277:49605-12 (2002) doi:10.1074/jbc.M209335200
